L-Aspartyl-tRNA(Asp) (cpd12226) in ModelSEED biochemistry

formula C19H28NO19P2R3, charge -2, mass 366.0

KEGG C02984; BiGG asptrna

Formed in:
- ATP + L-Aspartate + tRNA(Asp) <=> PPi + AMP + H+ + L-Aspartyl-tRNA(Asp) (rxn06936, EC 6.1.1.12, 6.1.1.23)
Consumed in:
- 4.2 ATP + 0.05 L-Lysyl-tRNA + 0.13 L-Alanyl-tRNA + 0.07 L-Leucyl-tRNA + 0.03 L-Arginyl-tRNA + 0.04 Gln-tRNA(Gln) + 0.2 Glycyl-tRNA(Gly) + 0.02 L-Methionyl-tRNA + 0.04 L-Seryl-tRNA(Ser) + 0.08 L-Valyl-tRNA(Val) + 0.04 L-Prolyl-tRNA(Pro) + 0.02 L-Tyrosyl-tRNA(Tyr) + 0.04 L-Aspartyl-tRNA(Asp) + 0.04 L-Glutamyl-tRNA-Glu + 0.01 L-Histidyl-tRNA(His) + 0.05 L-Threonyl-tRNA(Thr) + 0.02 L-Cysteinyl-tRNA(Cys) + 0.05 L-Isoleucyl-tRNA(Ile) + 0.04 Asn-tRNA(Asn) + 0.02 L-Phenylalanyl-tRNA(Phe) + 0.01 L-Tryptophanyl-tRNA(Trp) <=> 4.2 ADP + 4.2 Phosphate + 0.0988 Protein + 0.02 tRNA(Tyr) + 0.13 tRNA(Ala) + 0.03 tRNA(Arg) + 0.04 tRNA(Asn) + 0.04 tRNA(Asp) + 0.02 tRNA(Cys) + 0.04 tRNA(Gln) + 0.04 tRNA-Glu + 0.2 tRNA(Gly) + 0.01 tRNA(His) + 0.05 tRNA(Ile) + 0.07 tRNA(Leu) + 0.05 tRNA(Lys) + 0.02 tRNA(Met) + 0.02 tRNA(Phe) + 0.04 tRNA(Pro) + 0.04 tRNA(Ser) + 0.05 tRNA(Thr) + 0.01 tRNA(Trp) + 0.08 tRNA(Val) (rxn12192)
- 19974 H2O + 19944 GTP + 1083 L-Alanyl-tRNA + 777 L-Leucyl-tRNA + 449 L-Arginyl-tRNA + 524 Gln-tRNA(Gln) + 934 Glycyl-tRNA(Gly) + 257 L-Methionyl-tRNA + 598 L-Seryl-tRNA(Ser) + 596 L-Valyl-tRNA(Val) + 436 L-Prolyl-tRNA(Pro) + 253 L-Tyrosyl-tRNA(Tyr) + 660 L-Aspartyl-tRNA(Asp) + 612 L-Glutamyl-tRNA-Glu + 177 L-Histidyl-tRNA(His) + 566 L-Threonyl-tRNA(Thr) + 107 L-Cysteinyl-tRNA(Cys) + 506 L-Isoleucyl-tRNA(Ile) + 507 Asn-tRNA(Asn) + 330 L-Phenylalanyl-tRNA(Phe) + 125 L-Tryptophanyl-tRNA(Trp) + 505 L-Lysine-tRNA (Lys) <=> 19944 Phosphate + 19944 GDP + 28346 H+ + 253 tRNA(Tyr) + 1083 tRNA(Ala) + 449 tRNA(Arg) + 507 tRNA(Asn) + 660 tRNA(Asp) + 107 tRNA(Cys) + 524 tRNA(Gln) + 612 tRNA-Glu + 934 tRNA(Gly) + 177 tRNA(His) + 506 tRNA(Ile) + 777 tRNA(Leu) + 505 tRNA(Lys) + 257 tRNA(Met) + 330 tRNA(Phe) + 436 tRNA(Pro) + 598 tRNA(Ser) + 566 tRNA(Thr) + 125 tRNA(Trp) + 596 tRNA(Val) + protein for shewanella MR-1 (aerobic growth) (rxn13742)